# Nerve Sheath Tumors
Organism: Homo sapiens
Source: DisGeNet, disease

Members (5):
1. CDKN2A, EED, FOXR2, NF1, SUZ12